Organism: Homo sapiens

Regulation collected from pathway and interaction resources:
- FOXA1 (Hepatocyte nuclear factor 3-alpha) regulates transcription of [this gene product] [PAZAR, ReMap, DoRothEA confidence B; PMID 21572391]
- FOXP3 (Forkhead box protein P3) regulates transcription of [this gene product] [HTRIdb; PMID 20554955]
- Transcription factors without a cited paper, each regulates transcription of [this gene product]: E2F1 [PAZAR, ReMap, RegNetwork, TRED, DoRothEA confidence A]

Intercellular roles and location: intracellular

Target: NDUFAF6
Identifier: Q330K2
Protein name: NADH dehydrogenase (ubiquinone) complex I, assembly factor 6